Caption: GM-CSF activates the Ras/MAPK and the PI3-K/p70S6K pathways in hematopoietic cells, but at different rates. In rapidly dividing cells (e.g., myeloid progenitors, leukemic cells) the former pathway is favored, while in mature cells (e.g., neutrophils) the latter pathway is more relevant. According to the data presented here, the MAPK pathway exerts a positive feedback on the p70S6K pathway, leading to an increased chemotaxis response in terminally differentiated cells. This molecular crosstalk becomes important in cells incapable of mitotic division (such as the neutrophil).
Paper: MOLECULAR CROSSTALK BETWEEN p70S6K AND MAPK CELL SIGNALING PATHWAYS. Jason A. Lehman, et al. Biochem Biophys Res Commun. ;293(1):463-469. PMC3092699, Figure 5
Pathway figure: MOLECULAR CROSSTALK BETWEEN p70S6K AND MAPK CELL SIGNALING PATHWAYS
